manno(fructo)kinase (Fructokinase, mak, UniProt P23917)

Organism: Escherichia coli K-12
EC: 2.7.1.4

Reactions catalysed:
β-D-fructofuranose + Adenosine triphosphate => Adenosine diphosphate + Hydrogen Ion + β-D-fructofuranose 6-phosphate
D-Fructose + Adenosine triphosphate => β-D-fructofuranose 6-phosphate + Adenosine diphosphate + Hydrogen Ion

Function:
Transcription. Catalyzes the phosphorylation of fructose to fructose-6- P. Has also low level glucokinase activity in vitro. Is not able to phosphorylate D-ribose, D-mannitol, D-sorbitol, inositol, and L-threonine.